Zika Virus Neuropathogenesis: The Different Brain Cells, Host Factors and Mechanisms Involved
Zika Virus Neuropathogenesis: The Different Brain Cells, Host Factors and Mechanisms Involved. Thamil Vaani Komarasamy, et al. Front Immunol. 2022;13:773191. PMC8966389, F3

The different mechanisms exploited by different strains of ZIKV to establish infection and develop neuropathogenesis. The molecular mechanisms underlying ZIKV infection and neuropathogenesis have shown to be lineage specific. (A) Apoptosis. Both Asian lineage strains (HAITI/1225/2014, H/PF/2013 and FSS13025) and African lineage strain (MR766) induce apoptosis via activation of caspase-3. However, only the Asian strains showed upregulation of p53 and they have shown to induce intrinsic cell death pathway through regulation of Bcl-2 (–). On the other hand, the apoptosis induced by the African strain could be via JNK pathway through activation of γH2AX (, , ). (B) Cell cycle arrest. Unlike other Asian lineage strains PRVABC59 and HAITI/1225/2014 showed induction of cell cycle arrest through upregulation of p53 and p21Cip1/Waf1, and downregulation of cyclin B1 and cell cycle kinase CDK1 (, ). (C) Immune response. Zika virus infection has demonstrated to activate type II IFN, and supress type I and type II IFN signaling. This differential modulation of IFN signaling which is associated to destabilization of STAT2 has resulted in selective expression of ISGs and differentiated activation of immune and proinflammatory response (). Zika virus structural proteins (NS5, NS2A, NS2B, NS4B, NS4A and NS2B-NS3) have demonstrated to modulate immune response through distinct pathways (–).

Possible Homo sapiens genes, matched automatically to the figure's text: IRF3, MAVS, TBK1, IFNAR1, IFNAR2, TYK2, STAT1, IRF9, JAK1, STAT2, CCNB1, CDK1
Possible Mus musculus genes, matched automatically to the figure's text: pf, Irf3, Mavs, Tbk1, Ifnar1, Ifnar2, Tyk2, Stat1, Irf9, Jak1, Stat2, Ccnb1, Cdk1
